isocitrate---homoisocitrate dehydrogenase
EC 1.1.1.286
Class: Oxidoreductases > Acting on the CH-OH group of donors > With NAD+ or NADP+ as acceptor
Systematic name: isocitrate(homoisocitrate):NAD+ oxidoreductase (decarboxylating)
Also called: homoisocitrate---isocitrate dehydrogenase; PH1722

Reaction
(1) isocitrate + NAD+ = 2-oxoglutarate + CO2 + NADH
(2) (1R,2S)-1-hydroxybutane-1,2,4-tricarboxylate + NAD+ = 2-oxoadipate + CO2 + NADH + H+

Reactions in KEGG
Oxaloglutarate <=> 2-Oxoadipate + CO2 (R01936)
Homoisocitrate + NAD+ <=> Oxaloglutarate + NADH + H+ (R04862)
Isocitrate + NAD+ <=> 2-Oxoglutarate + CO2 + NADH + H+ (R00709)
Homoisocitrate + NAD+ <=> 2-Oxoadipate + CO2 + NADH + H+ (R01934)

Substrates
isocitrate; NAD+; (1R,2S)-1-hydroxybutane-1,2,4-tricarboxylate

Products
2-oxoglutarate; CO2; NADH; 2-oxoadipate; H+

Pathways
Citrate cycle (TCA cycle) (map00020)
Lysine biosynthesis (map00300)
Metabolic pathways (map01100)
Biosynthesis of secondary metabolites (map01110)
Microbial metabolism in diverse environments (map01120)

Comment
Requires Mn2+ and K+ or NH4+ for activity. Unlike EC 1.1.1.41, isocitrate dehydrogenase (NAD+) and EC 1.1.1.87, homoisocitrate dehydrogenase, this enzyme, from Pyrococcus horikoshii, can use both isocitrate and homoisocitrate as substrates. The enzyme may play a role in both the lysine and glutamate biosynthesis pathways.

Orthologs
isocitrate--homoisocitrate dehydrogenase (HICDH, K17753)

History
EC 1.1.1.286 created 2005

References
Miyazaki K. Bifunctional isocitrate-homoisocitrate dehydrogenase: a missing link in the evolution of beta-decarboxylating dehydrogenase. Biochem Biophys Res Commun 331:341-6 (2005) PMID:15845397
